microRNA: hsa-miR-3168
Species: Homo sapiens
Database: DIANA-TarBase

Experimentally supported targets (7):
FAM169A PTAR1 SCAF8 SMAD2 TBL1XR1 TIMM17A USP9X
